HCCS (Homo sapiens): relations recorded in HumanCyc
Pathway Commons derived these pairs by rule from the database's reactions. Any PMIDs belong to those reactions, and may not test the pair.

HCCS catalyses a step that follows the step catalysed by FECH [PMID 8276824, 23150584].